Curated chemical-gene interactions, Comparative Toxicogenomics Database
Organism: Oryctolagus cuniculus

Interactions in context:
- BCHE protein results in increased hydrolysis of the compound (PMID 4631366)
- NOS2 protein results in decreased susceptibility to the compound (PMID 15933248)
- sepiapterin inhibits the reaction [NOS2 protein results in decreased susceptibility to the compound] (PMID 15933248)

Effects on cell and tissue processes:
- the compound promotes the reaction [4-Aminopyridine results in decreased positive regulation of potassium ion export across plasma membrane], in Carotid Arteries (PMID 27421582)
- iberiotoxin inhibits the reaction [the compound results in decreased positive regulation of potassium ion export across plasma membrane], in Carotid Arteries (PMID 27421582)
- the compound inhibits the reaction [Phenylephrine results in increased positive regulation of vasoconstriction], in Carotid Arteries (PMID 27421582)
- the compound results in increased positive regulation of vasoconstriction, in Umbilical Veins (PMID 27421582)
- Atropine inhibits the reaction [the compound results in increased positive regulation of vasoconstriction], in Umbilical Veins (PMID 27421582)
- the compound inhibits the reaction [Norepinephrine results in increased vasoconstriction], in Aorta (PMID 3257364)
- Halothane inhibits the reaction [the compound inhibits the reaction [Norepinephrine results in increased vasoconstriction]], in Aorta (PMID 3257364)

Compound: Acetylcholine (MeSH D000109)
